cobaltous chloride
Oryctolagus cuniculus, Comparative Toxicogenomics Database, MeSH C018021

Cobaltous chloride results in increased expression of protein:
- HIF1A, HIF3A (PMID 14729976)

Cobaltous chloride results in decreased expression of mRNA:
- ALDH1A1 (PMID 14729976)

Cobaltous chloride results in decreased degradation of protein:
- HIF1A (PMID 15967517)

Interactions in context:
- [cobaltous chloride promotes the reaction [HIF3A protein binds to ARNT protein]] which results in increased expression of ALDH1A1 mRNA (PMID 14729976)
- cobaltous chloride promotes the reaction [HIF3A protein binds to ARNT protein] (PMID 14729976)
- cobaltous chloride promotes the reaction [Oxygen deficiency results in increased expression of HIF1A protein] (PMID 15967517)

Effects on cell and tissue processes:
- cobaltous chloride results in decreased manganese ion transmembrane transport, in Reticulocytes, Cells, Cultured (PMID 8735697)
- cobaltous chloride results in decreased manganese ion transmembrane transport, in Erythrocytes, Cells, Cultured (PMID 8735697)
